praeruptorin A
Homo sapiens, Comparative Toxicogenomics Database, MeSH C441070

Praeruptorin A results in increased phosphorylation of protein:
- MAPK1, MAPK3 (PMID 33226171)

Praeruptorin A results in decreased expression of mRNA:
- MMP1 (PMID 33226171)

Praeruptorin A results in decreased expression of protein:
- MMP1 (PMID 33226171)

Interactions in context:
- MAPK1 protein affects the reaction [praeruptorin A results in decreased expression of MMP1 mRNA] (PMID 33226171)

Effects on cell and tissue processes:
- MAPK1 protein affects the reaction [praeruptorin A results in decreased cell chemotaxis], in Liver, Cell Line, Tumor (PMID 33226171)
- MMP1 protein affects the reaction [praeruptorin A results in decreased cell chemotaxis], in Liver, Cell Line, Tumor (PMID 33226171)
- praeruptorin A results in decreased cell chemotaxis, in Liver, Cell Line, Tumor (PMID 33226171)
- MAPK1 protein affects the reaction [praeruptorin A results in decreased cell migration], in Liver, Cell Line, Tumor (PMID 33226171)
- MMP1 protein affects the reaction [praeruptorin A results in decreased cell migration], in Liver, Cell Line, Tumor (PMID 33226171)
- praeruptorin A results in decreased cell migration, in Liver, Cell Line, Tumor (PMID 33226171)
